# SRSF protein kinase 3
Class: enzyme
Family: SRPK family
Genes: human SRPK3; mouse Srpk3; rat Srpk3

Ligands:
1. compound 25 [PMID: 17935989] (inhibitor, inhibition; pKi 5.8; human; PMID 17935989)